Chlorophyll biosynthesis in Trichormus variabilis (strain ATCC 29413 / PCC 7937) (Anabaena variabilis)

Class: Porphyrin-containing compound metabolism

Member: Glutamyl-tRNA reductase, gene hemA (Ava_3699), UniProt Q3M6T2, EC 1.2.1.70
  (S)-4-amino-5-oxopentanoate + tRNA(Glu) + NADP(+) = L-glutamyl-tRNA(Glu) + NADPH + H(+) [RHEA:12344]
  Function: Catalyzes the NADPH-dependent reduction of glutamyl-tRNA(Glu) to glutamate 1-semialdehyde (GSA).
  Evidence for the pathway: by sequence model
Member: Glutamate-1-semialdehyde 2,1-aminomutase, gene hemL (Ava_4920), UniProt Q3M3B9, EC 5.4.3.8
  (S)-4-amino-5-oxopentanoate = 5-aminolevulinate [RHEA:14265]
  Cofactors: pyridoxal 5'-phosphate
  Location: Cytoplasm
  Evidence for the pathway: by sequence model
